MYO9A: pathway-derived functional interactions
Reactome functional interaction network. Organism: Homo sapiens.

MYO9A acts on [catalysis] RHOA.